Reaction: desferrioxamine B (MNXM1364553) + Fe(3+) (MNXM1370984) = 3 H(+) (MNXM1) + Ferroxamine (MNXM730514)
Mass and charge balanced.
Compounds:
- desferrioxamine B (MNXM1364553; chebi:4356), C25H48N6O8, charge 0, SMILES CC(=O)N(O)CCCCCNC(=O)CCC(=O)N(O)CCCCCNC(=O)CCC(=O)N(O)CCCCCN
- Fe(3+) (MNXM1370984; chebi:29034), Fe, charge 3, SMILES [Fe+3]
- H(+) (MNXM1; mnx:PROTON), H, charge 1, SMILES [H+]
- Ferroxamine (MNXM730514; keggC:C07597), C25H45FeN6O8, charge 0, SMILES CC(=O)N1CCCCCNC(=O)CCC(=O)N2CCCCCNC(=O)CCC(=O)N(CCCCCN)O[Fe](O1)O2

The same reaction in each source database:
- BiGG: Generic ferrioxamine-Fe-III = Iron (Fe3+) + Ferroxamine minus Fe(3)

Names: Ferroxamine Fe3-loading reaction (spontaneous)

Source identifiers: BiGG FEOXAMexs
MetaNetX MNXR152161
